N,N-Dimethyl-4-nitrosoaniline
KEGG compound C19680
Also called: Accelerine

Properties
- Formula: C8H10N2O
- Exact mass: 150.0793
- Mol weight: 150.18

Reactions
- Ethanol + N,N-Dimethyl-4-nitrosoaniline <=> Acetaldehyde + 4-(Hydroxylamino)-N,N-dimethylaniline (R09552, EC 1.1.99.36)
- Methanol + N,N-Dimethyl-4-nitrosoaniline <=> Formaldehyde + 4-(Hydroxylamino)-N,N-dimethylaniline (R09553, EC 1.1.99.37)

Cross-references
- CAS: 138-89-6
- PubChem: 135626148
